testosterone and androsterone degradation to androstendione (MetaCyc pathway)

8 reactions in ModelSEED biochemistry, ordered through shared intermediates.

1. NAD + Testosterone <=> NADH + H+ + Androstenedione
  Testosterone:NAD+ 17-oxidoreductase, rxn01336; EC 1.1.1.239, 1.1.1.51, 1.1.1.63; dG'0 -0.4 +/- 1.7 kcal/mol (openTECR)
2. NADP + Testosterone <=> NADPH + H+ + Androstenedione
  Testosterone:NADP+ 17-oxidoreductase, rxn01338; EC 1.1.1.51, 1.1.1.64; dG'0 -0.4 +/- 1.5 kcal/mol (dGPredictor)
3. NADP + Androstanedione <=> NADPH + H+ + Androstenedione
  17beta-hydroxysteroid:NADP+ 17-oxidoreductase, rxn22407; EC 1.3.1.-
4. NAD + Androsterone <=> NADH + H+ + Androstanedione
  Androsterone:NAD+ oxidoreductase, rxn01793; EC 1.1.1.209, 1.1.1.213, 1.1.1.50; dG'0 2.2 +/- 0.4 kcal/mol (eQuilibrator)
5. Androstanedione + Acceptor <=> Androstenedione + Donor-H2
  17beta-hydroxysteroid:NADP+ 17-oxidoreductase, rxn48390
6. NADP + Androsterone <=> NADPH + H+ + Androstanedione
  Androsterone:NADP+ oxidoreductase, rxn01794; EC 1.1.1.209, 1.1.1.213, 1.1.1.50; dG'0 2.2 +/- 0.4 kcal/mol (eQuilibrator)
7. Androsterone + NAD-P-OR-NOP <=> H+ + Androstanedione + NADH-P-OR-NOP
  3alpha-hydroxysteroid:NAD(P)+ oxidoreductase (A-specific), rxn16865; EC 1.1.1.209, 1.1.1.213
8. Testosterone + NAD-P-OR-NOP <=> H+ + Androstenedione + NADH-P-OR-NOP
  beta-hydroxy steroid dehydrogenase, rxn16891; EC 1.1.1.51

Classes: Steroid Degradation; Fatty Acid and Lipid Degradation; Degradation/Utilization/Assimilation

Contained in: superpathway of testosterone and androsterone degradation